Shikonin
KEGG compound C17412

## Properties
- Formula: C16H16O5
- Exact mass: 288.0998
- Mol weight: 288.29

## Reactions
- Deoxyshikonin <=> Shikonin (R09044)

## Pathways
- Ubiquinone and other terpenoid-quinone biosynthesis (map00130)
- Biosynthesis of secondary metabolites (map01110)

## Classification
- Phytochemical compounds > Others > Naphthoquinones > alpha-Naphthoquinones

## Cross-references
- CAS: 517-89-5
- PubChem: 96023762
- ChEBI: 81068
- KNApSAcK: C00000859
- PDB-CCD: FNO[PDBj]
- J-GLOBAL: J13.981E
